ferric sulfate
Homo sapiens, Comparative Toxicogenomics Database, MeSH C024823

Interactions in context:
- ferric sulfate inhibits the reaction [Nickel results in increased activity of ACO1 protein] (PMID 16877034)
- ferric sulfate inhibits the reaction [Nickel results in increased stability of HIF1A protein] (PMID 16877034)
